Ccr5 (MGI:MGI:107182)
Organism: Mus musculus
Type: Gene Ontology causal activity model

Annotated activities:
- Ccr5 has C-C chemokine receptor activity [PMID 8631787]
- Ccr5 acts causally upstream of or within defense response [PMID 10528159]
Other statements:
- Ccr5 (located in cell surface (part of T cell)) [PMID 23620790]
- Ccr5 (located in external side of plasma membrane (part of CD4-positive, alpha-beta T cell)) [PMID 16301745]
- Ccr5 (located in external side of plasma membrane (part of T cell; part of spleen)) [PMID 19008373]
- Ccr5 (located in external side of plasma membrane) [PMID 11278962]